Pathway figure: The molecular interactions and signaling pathways involved in the association between TSC and acute kidney injury development (by Figdraw)
Paper: The role and mechanism of TSC in kidney diseases: a literature review. Qiulin Luo, et al. BMC Nephrol. 2025;26(NA). PMC12210502, F3
Automatic matches of the figure's words to Homo sapiens gene names (unchecked): TSC1, RHEB, MTOR, DEPTOR

Caption: Schematic illustration of the molecular interactions and signaling pathways involved in the association between TSC and acute kidney injury development (by Figdraw). In mouse kidneys undergoing IRI or LPS-induced injury, deletion of TSC1 in fibroblasts caused activation of Rheb, which in turn activated the mTORC1 signaling pathway, causing a significant increase in the downstream abundance of p-S6, and consequently protecting renal tubular cells from acute injury. Meanwhile, EDN1 was upregulated in renal fibroblasts after TSC1 knockdown and was dependent on the mTORC1-JNK pathway, which improved renal function in LPS-induced AKI mice. In a cisplatin-induced mouse model of AKI, deletion of Rheb1 signaling in renal tubular cells resulted in tubular cell death, mitochondrial defects, and worsening of AKI. In the Lyz-TSC1 CKO mouse model, deletion of TSC1 promoted macrophage polarization toward M1 early in the disease, leading to increased renal impairment after IRI. In contrast, during the repair phase of IRI, TSC1 deficiency led to a reduction in macrophage polarization toward the M2 type, which attenuated renal fibrosis. IRI: Ischemia-reperfusion injury; LPS: Lipopolysaccharides; TSC1: Tuberous sclerosis complex 1; Rheb: Ras homolog enriched in brain; p-S6: Phospho-S6; mTORC1: Mechanistic target of rapamycin complex 1; EDN1: Endothelin−1; mTORC1-JNK: Mechanistic Target of Rapamycin Complex 1-c-Jun N-terminal kinase; AKI: Acute kidney injury; Lyz-TSC1 CKO: Myeloid cell-specific knockout of TSC1; Rheb1: Ras homolog enriched in brain 1
